A KEGG ortholog group

Functional classification:
* KEGG Orthology (KO) > Brite Hierarchies > Protein families: genetic information processing > Membrane trafficking
* Membrane trafficking > Protein recycling > Rab GTPases and associated proteins > Rab11 associated proteins

Name of this ortholog: RAB11-binding protein RELCH
KEGG ortholog K26154
Symbol: RELCH

Genes in model organisms:
* Homo sapiens (human): RELCH
* Mus musculus (house mouse): Relch
* Arabidopsis thaliana (thale cress): AT5G16210
* Rattus norvegicus (rat): Relch
* Danio rerio (zebrafish): relch
* Oryza sativa japonica (Japanese rice): 4323992

References:
* Sobajima T et al. The Rab11-binding protein RELCH/KIAA1468 controls intracellular cholesterol distribution. J Cell Biol 217:1777-1796 (2018) PMID:29514919
